DAD2 (SGD:S000001791)
GO-CAM causal activity model. Organism: Saccharomyces cerevisiae S288C.

Annotated activities:
- DAD2 acts in positive regulation of attachment of spindle microtubules to kinetochore [direct assay: PMID 20479468]
- DAD2 acts in positive regulation of microtubule polymerization [direct assay: PMID 15664196]
- DAD2 acts in attachment of spindle microtubules to kinetochore [direct assay: PMID 17620411]
Other statements:
- DAD2 (contributes to microtubule binding) [direct assay: PMID 16777964]
- DAD2 (contributes to microtubule plus-end binding) [direct assay: PMID 17620411]
- DAD2 (part of DASH complex) [direct assay: PMID 15664196]